Caption: In SMAD4-competent backgrounds, canonical TGFβ signaling mediated by SMAD4, but also various alternative pathways, can trigger EMT by inducing expression of EMT-TFs. Following their induction, EMT-TFs execute EMT by regulating EMT-associated genes directly, as well as indirectly through changing the activity of other TFs (TFs A/B/C). This includes the cooperation of EMT-TFs with SMAD4 to regulate a subset of target genes. In SMAD4-mutant systems, despite the defect in the TGFβ pathway, EMT-TF expression can still be induced by alternative signaling pathways and direct and indirect regulation of EMT-associated genes by EMT-TFs and non-SMAD4 TFs can proceed normally. However, the missing contribution of SMAD4 to EMT-associated gene regulation has to be compensated for (red arrows). This could occur by non-SMAD4 TFs that are also employed in SMAD4-competent systems (TFs-A/B/C), or by factors whose implication in EMT execution is specific to SMAD4-mutant contexts (TF-D). By this, TGFβ-activated SMAD4 can contribute to EMT-TF induction and EMT-associated gene regulation in some instances of EMT, but it is not obligatory for EMT to occur.
Paper: SMAD4 mutations do not preclude epithelial–mesenchymal transition in colorectal cancer. Patrick Frey, et al. Oncogene. 2022;41(6):824-837. PMC8816731, F6
Pathway figure: Model illustrating the proposed context-dependent roles of SMAD4 in the induction and execution of EMT
